Curated chemical-gene interactions, Comparative Toxicogenomics Database
Organism: Ovis aries

The compound results in decreased activity of protein:
- PRNP (PMID 14713301)

Interactions in context:
- [Nitric Oxide co-treated with EDN1 protein] results in increased abundance of the compound (PMID 11509453)
- the compound affects the reaction [Nitric Oxide results in decreased activity of NOS3 protein] (PMID 12489993)
- [spermine nitric oxide complex results in increased abundance of the compound] which results in increased metabolism of NOS3 protein (PMID 12489993)
- Acetylcysteine inhibits the reaction [the compound results in decreased activity of PRNP protein] (PMID 14713301)
- Copper Sulfate affects the reaction [the compound results in decreased activity of PRNP protein] (PMID 14713301)
- Glutathione inhibits the reaction [Copper Sulfate affects the reaction [the compound results in decreased activity of PRNP protein]] (PMID 14713301)
- Pyruvic Acid inhibits the reaction [the compound results in decreased activity of PRNP protein] (PMID 14713301)
- TXN protein inhibits the reaction [Copper Sulfate affects the reaction [the compound results in decreased activity of PRNP protein]] (PMID 14713301)

Compound: Peroxynitrous Acid (MeSH D030421)
